Insulin-like signaling pathway
To Grow or Not to Grow: Nutritional Control of Development During Caenorhabditis elegans L1 Arrest. L. Ryan Baugh. Genetics. 2013 Jul;194(3):539-555. PMC3697962, F2

Model of the C. elegans insulin-like signaling pathway. There are 40 putative insulin-like peptides in C. elegans, and their secretion is mediated by UNC-31/CAPS and the conserved ATPase ASNA-1. DAF-2/InsR is the sole insulin/IGF receptor in C. elegans, and it signals through a conserved PI3K pathway to antagonize function of DAF-16/FOXO. DAF-16/FOXO activates transcription of genes that promote L1 arrest, dauer formation, stress resistance, and lifespan extension. DAF-16/FOXO is not the only effector of insulin-like signaling (). DAF-16/FOXO is also regulated by additional factors and signaling pathways (). DAF-18/PTEN functions independently of DAF-16/FOXO in the germline ().

Text mining of the figure suggests these Caenorhabditis elegans genes: unc-31, asna-1, daf-2, mir-71, age-1, daf-18, pdk-1, akt-1, akt-2, daf-16
Text mining of the figure suggests these Homo sapiens genes: CAPS, INSR, MIR7-1, PTEN, PDK1, AKT1, AKT2
